Compound: beta-D-Gal-(1->3)-alpha-D-GalNAc-(1->3)-alpha-D-GalNAc-diphospho-ditrans,octacis-undecaprenol
KEGG compound C20622

## Properties
* Formula: C77H128N2O22P2
* Exact mass: 1494.8434
* Mol weight: 1495.7879

## Reactions
* UDP-alpha-D-galactose + alpha-D-GalNAc-(1->3)-alpha-D-GalNAc-diphospho-ditrans,octacis-undecaprenol <=> UDP + beta-D-Gal-(1->3)-alpha-D-GalNAc-(1->3)-alpha-D-GalNAc-diphospho-ditrans,octacis-undecaprenol (R10436, EC 2.4.1.122)
* GDP-L-fucose + beta-D-Gal-(1->3)-alpha-D-GalNAc-(1->3)-alpha-D-GalNAc-diphospho-ditrans,octacis-undecaprenol <=> GDP + alpha-L-Fuc-(1->2)-beta-D-Gal-(1->3)-alpha-D-GalNAc-(1->3)-alpha-D-GalNAc-diphospho-ditrans,octacis-undecaprenol (R10439, EC 2.4.1.308)

## Classification
* Lipids > PR  Prenol lipids > PR03 Polyprenols > PR0303 Bactoprenol diphosphates

## Cross-references
* PubChem: 172232346
